Reaction catalysed:
- 3-oxocholan-24-oyl-CoA + NAD(+) = 3-oxochol-4-en-24-oyl-CoA + NADH + H(+)
- 3-oxochol-4-en-24-oyl-CoA + NAD(+) = 3-oxochol-4,6-dien-24-oyl-CoA + NADH + H(+)
- 12alpha-hydroxy-3-oxocholan-24-oyl-CoA + NAD(+) = 12alpha-hydroxy-3-oxochol-4-en-24-oyl-CoA + NADH + H(+)
- 12alpha-hydroxy-3-oxochol-4-en-24-oyl-CoA + NAD(+) = 12alpha-hydroxy-3-oxochola-4,6-dien-24-oyl-CoA + NADH + H(+)
Rhea reactions: 3-oxocholan-24-oyl-CoA + NAD(+) = 3-oxochol-4-en-24-oyl-CoA + NADH + H(+) (RHEA:31735); 3-oxochol-4-en-24-oyl-CoA + NAD(+) = 3-oxochol-4,6-dien-24-oyl-CoA + NADH + H(+) (RHEA:56648); 12alpha-hydroxy-3-oxocholan-24-oyl-CoA + NAD(+) = 12alpha-hydroxy-3-oxochol-4-en-24-oyl-CoA + NADH + H(+) (RHEA:56652); 12alpha-hydroxy-3-oxochol-4-en-24-oyl-CoA + NAD(+) = 12alpha-hydroxy-3-oxochola-4,6-dien-24-oyl-CoA + NADH + H(+) (RHEA:56656)
Cofactors recorded on its proteins: FAD (1)
Pathways recorded on its proteins:
- Lipid metabolism; bile acid degradation (1)

Swiss-Prot proteins (1 in 1 organisms):
- Clostridium scindens (strain ATCC 35704 / DSM 5676 / VPI 13733 / 19): baiN (B0NAQ4)

This is EC 1.3.1.114, 3-dehydro-bile acid Delta(4,6)-reductase.
Class: Oxidoreductases (EC 1.-.-.-) > Acting on the CH-CH group of donors (EC 1.3.-.-) > With NAD(+) or NADP(+) as acceptor (EC 1.3.1.-)
Comments:
- The enzyme, characterized from the bacterium Clostridium scindens, participates in the bile acid 7alpha-dehydroxylation pathway.
- The enzyme catalyzes two subsequent reductions of the double bonds within the bile acid A/B rings, following 7alpha-dehydration.
